SynGO synapse annotation of Stx12
GO-CAM causal activity model. Organism: Rattus norvegicus.
Rationale: Fig 1 shows the quantification and examples of transferrin-labelled syntaxin13 positive structures (to disambiguate: the streetname is syntaxin13, whereas the gene symbol is STX12). 50% of these structures are localised to the spine head (Fig 1C). Evidence from Tf uptake in this experiment and extensive characterisation in heterologous cells and neurons (see supporting refs) indicates these are tubular recycling endosomes. Based on the known transmembrane topology of this protein, "integral component of ... membrane" term was selected.. Experimental description: Supp materials and methods: "Hippocampal neuron cultures were prepared from E18 rat embryos..." Syntaxin13-GFP was from William Trimble (University of Toronto). GFP-syntaxin13ΔTM construct was generated as described (Park et al., 2004). antibody: anti-syntaxin13 (Synaptic Systems)

Annotated activities:
1. activity of Stx12 [PMID 17145503]
   occurs in: postsynaptic recycling endosome membrane (part of glutamatergic synapse (part of hippocampal formation)) [PMID 17145503]

Gene products: Stx12